Class III Histone Deacetylase Sirtuin 1 in Immune Suppression and Its Therapeutic Potential in Rheumatoid Arthritis
The Class III Histone Deacetylase Sirtuin 1 in Immune Suppression and Its Therapeutic Potential in Rheumatoid Arthritis. Sinyi Kong, et al. J Genet Genomics. ;40(7):347-354. PMC4007159, F1

A: recognition of self-antigen (Ag) by TCR in the absence of co-stimulation induces Sirt1 gene transcription through NFAT pathway. B: balanced TCR/CD28 signaling activates both AP-1 and NFAT to induce IL-2 production for T cell activation. Up-regulated Sirt1 inhibits AP-1 transcription to block the activation of tolerized T cells when they receive both TCR and CD28 stimuli.
